CUEDC2 (CUE domain containing 2)
Signalling relations curated in SPIKE. Organism: Homo sapiens.

Interacts with: EPB41L3 (IP) [PMID 16713569]; PGR [PMID 17347654]; ESR1 (IP) [PMID 17347654]; EWSR1 (IP) [PMID 16189514, 16713569]